Desmosterol (cpd01243) in ModelSEED biochemistry

formula C27H44O, charge 0, mass 384.0; SMILES CC(C)=CCC[C@@H](C)[C@H]1CC[C@H]2[C@@H]3CC=C4C[C@@H](O)CC[C@]4(C)[C@H]3CC[C@]12C; InChIKey AVSXSVCZWQODGV-DPAQBDIFSA-N

Synonyms: 24-Dehydrocholesterol; 24-dehydrocholesterol; 3beta-cholesta-5,24-dien-3-ol; Cholesta-5,24-dien-3beta-ol; cholesta-5,24-dien-3beta-ol; delta5,24-cholestadien-3-beta-ol; desmesterol

KEGG C01802; MetaCyc DESMOSTEROL-CPD; ChEBI 17737; BiGG dsmsterol

Formed in:
- (24R,28R)-Fucosterol epoxide <=> Acetaldehyde + Desmosterol (rxn02643, EC 4.1.2.33)
- S-Adenosyl-homocysteine + H+ + 24-Methylenecholesterol => S-Adenosyl-L-methionine + Desmosterol (rxn06465)
- Desmosterol [inside] <=> Desmosterol [outside] (rxn33561)
- FADH2 + 7-Dehydrodesmosterol <=> FAD + Desmosterol (rxn34599)
- H2O [inside] + ATP [inside] + Desmosterol [inside] => ADP [inside] + Phosphate [inside] + H+ [inside] + Desmosterol [outside] (rxn56428)
Consumed in:
- NADPH + H+ + Desmosterol => NADP + Cholesterol (rxn01063, EC 1.3.1.72)
- 2 S-Adenosyl-L-methionine + Desmosterol <=> 2 S-Adenosyl-homocysteine + 2 H+ + Stigmasterol (rxn02644)
- S-Adenosyl-L-methionine + Desmosterol <=> S-Adenosyl-homocysteine + 5 H+ + 5,7,22,24(28)-Ergostatetraenol (rxn03259)
- Desmosterol + A <=> 7-Dehydrodesmosterol + AH2 (rxn06464)
- NADP + Desmosterol <=> NADPH + H+ + 7-Dehydrodesmosterol (rxn26888, EC 1.3.1.21)
- O2 + Desmosterol + reduced [NADPH--hemoprotein reductase] <=> H2O + H+ + 24(S),25-Epoxycholesterol + oxidized [NADPH--hemoprotein reductase] (rxn53453)
- O2 + Desmosterol + reduced [NADPH--hemoprotein reductase] <=> H2O + H+ + (24Z),26-hydroxydesmosterol + oxidized [NADPH--hemoprotein reductase] (rxn53454)